Gamma-carboxylation of osteocalcin (bglap) by Ggcx promotes osteocalcin activity as structural constituent of bone and inhibits osteocalcin hormone activity (Mouse).
Organism: Mus musculus
Type: Gene Ontology causal activity model

Steps, upstream to downstream:
1. gamma-glutamyl carboxylase activity, enabled by Ggcx [mutant phenotype: PMID 25264202]
   input: Bglap [PMID 25264202]
   part of: negative regulation of bone development [PMID 25264202]
   directly negatively regulates (-) step 2 (Bglap hormone activity) [mutant phenotype: PMID 25264202]
   directly positively regulates (+) step 3 (Bglap structural constituent of bone) [mutant phenotype: PMID 25264202]
2. hormone activity, enabled by Bglap [direct assay: PMID 17693256, PMID 20655470, PMID 20655471]
   occurs in: extracellular region [PMID 20655470, PMID 20655471]
   part of: cellular response to insulin stimulus (part of glucose homeostasis (part of type B pancreatic cell proliferation)) [PMID 17693256, PMID 20655470, PMID 20655471]
3. structural constituent of bone, enabled by Bglap [mutant phenotype: PMID 8684484]
   occurs in: extracellular region [PMID 24074871]
   part of: negative regulation of bone development [PMID 8684484]

Gene products: Bglap, Ggcx